Organism: Homo sapiens

Complexes listed under this subunit:
- Ragulator complex: LAMTOR1, [this subunit], LAMTOR2 [Compleat]

Subunit: LAMTOR3